Pathway figure: Glioma-neuronal interactions in tumor progression: Mechanism, therapeutic strategies and perspectives (Review)
Paper: Glioma-neuronal interactions in tumor progression: Mechanism, therapeutic strategies and perspectives (Review). Tianzhen Hua, et al. Int J Oncol. 2022 Sep;61(3):104. PMC9339490, F2
Candidate Homo sapiens genes, from OCR of the figure and alias matching: ADAM10, MMP3, MMP9, SRC, LYN
Candidate Mus musculus genes, from OCR of the figure and alias matching: Adam10, Mmp3, Mmp9, Src, ras, Lyn

Caption: Mechanism of NLGN3 in neuron-glioma interactions. Neurons and OPCs release sNLGN3 through ADAM10 and/or MMP cleavage. In neurons, the release of NLGN3 depends on neuronal activity. The expression of ADAM10 is mediated by neuronal activity. mGluR activation induces the expression of MMP3/9 through PKC. sNLGN3 is able to activate NLGN3 and other synapse genes through the PI3K-mTOR pathway, whereas ADAM10 expression is upregulated through the Lyn kinase signaling pathway, which increases TTYH-1 expression. NLGN3, neuroligin-3; OPCs, oligodendrocyte precursor cells; sNLGN3, soluble NLGN3; ADAM10, A disintegrin and metalloproteinase domain 10; mGluRs, metabotropic glutamate receptors; MMP3/9, matrix metal-loproteinase 3/9; PKC, protein kinase C; TTYH-1, Tweety homologue-1; Proto-oncogene tyrosine-protein kinase SRC, SRC; Focal adhesion kinase, FAK.
